B-cell
Organism: Homo sapiens
Source: UniProt tissue, tissue

Members (5):
- BANK1, GALNT14, MS4A6A, NFE2L3, NR4A2